Automatic matches of the figure's words to Homo sapiens gene names (unchecked): RAB8A, MAP2K1, HSPA5, EIF2AK3, EIF2S1, EIF2A, ATF4, BCL2, MTOR, RPTOR

Caption: Protective mechanisms of Melatonin. Melatonin alleviates TM-induced endoplasmic reticulum stress and apoptosis of chicken ovarian granulosa cells by regulating ATF4 to activating mTOR signaling pathway. TM challenge induces ERS, which indicates the disruption of cell homeostasis, thus resulting in cell apoptosis. However, MEL protects against TM-induced ERS injury by reducing ROS production and reducing ATF4-mediated apoptosis responses, activating mTOR signaling pathway and inhibiting Bcl-2-mediated apoptosis in chicken ovarian granulosa cells.
Paper: Melatonin alleviates endoplasmic reticulum stress and follicular granulosa cell apoptosis by regulating ATF4 to activate mTOR signaling pathway in chickens. Er-ying Hao, et al. Poult Sci. 2024 Jun;103(6):103656. PMC11004419, F7
Pathway figure: Melatonin alleviates endoplasmic reticulum stress and follicular granulosa cell apoptosis by regulating ATF4 to activate mTOR signaling pathway in chickens
